Pathway figure: Absence of Inhibin Alpha and Retinoblastoma Protein Leads to Early Sertoli Cell Dysfunction
Paper: Absence of Inhibin Alpha and Retinoblastoma Protein Leads to Early Sertoli Cell Dysfunction. Roopa L. Nalam, et al. PLoS One. 2010;5(7):e11797. PMC2910728, F6
Possible Homo sapiens genes, matched automatically to the figure's text: FSHR, ACVR1, CCND1, CCND2, CDK4, SMAD3, E2F1, APAF1, CDKN2A, BBC3

Caption: Activins signal through type 1 and 2 activin receptors (ACVR1/2) to phosphorylate and activate SMAD3. Deletion of inhibin α not only leads to loss of competitive inhibition at the level of ACVR1/2 receptors, but it also leads to a pathological increase in activin levels. In our model, excess activin and FSH signaling synergistically activate SMAD3 tumorigenic pathways. Although the current studies suggest RB is not an important modifier of the inhibin α KO phenotype, we speculate that FSH mediates crosstalk between the RB pathway and inhibin α KO tumorigenic pathway by activating cyclin D1/2, which also modulates SMAD3 activity to affect tumor development and progression. We propose that SMAD3 activation synergizes with loss of RB in Inha/Rb dKO Sertoli cells thus resulting in the upregulation of E2F1- and p53-target genes. Solid line, direct interaction; dotted line, indirect interaction; dashed line, nuclear translocation.
